ent-copalyl-diphosphate diphosphate-lyase [ent-pimara-8(14),15-diene-forming]
KEGG reaction R09121

Equation:
ent-Copalyl diphosphate <=> ent-Pimara-8(14),15-diene + Diphosphate

Compounds:
  Diphosphate (C00013, H4P2O7)
  ent-Copalyl diphosphate (C06089, C20H36O7P2)
  ent-Pimara-8(14),15-diene (C18228, C20H32)

Substrate-product pairs:
  ent-Copalyl diphosphate / ent-Pimara-8(14),15-diene (RC01494)

Pathways:
  Diterpenoid biosynthesis (map00904)
  Biosynthesis of secondary metabolites (map01110)

Enzymes:
  ent-pimara-8(14),15-diene synthase (EC 4.2.3.30)

Orthologs:
  ent-pimara-8(14),15-diene synthase (KSL5, K14038)

Cross-references:
  RHEA: 25543
